Regulon: ykoK regulon
Species: Clostridium butyricum 5521
Database: RegPrecise 3
Biological process: Magnesium homeostasis
Effector: Magnesium ion, (Mg2+)
Regulator family: RF00380
Regulog: ykoK - Clostridiaceae
Regulator type: RNA regulatory element
Size: 1 genes in 1 operons
Method: comparative genomics reconstruction; positions are relative to the first gene's start codon

Regulated operons:
- CBY_0446. Element: AAAATAAATTTGTTA... at -422 (score 121.7). Genes: CBY_0446: hypothetical protein.
